dre-miR-126a-3p
Danio rerio, miRTarBase

Content: experimentally tested microRNA to target interactions; genes are those of the organism named

Repressed targets with strong evidence (3):
- spred1 (sprouty related EVH1 domain containing 1): Luciferase reporter assay, Western blot (site GUUGCAGAGCAUUAACGGUACGCU); Luciferase reporter assay, Western blot; PMID 18694566, 20216554, 20140609
- pik3r2 (phosphoinositide-3-kinase, regulatory subunit 2 (beta)): Western blot, Luciferase reporter assay; Luciferase reporter assay, Western blot; PMID 18694566, 20216554, 20140609
- vcam1b (vascular cell adhesion molecule 1b): Western blot, Luciferase reporter assay; PMID 18694566

Weak evidence from GFP Reporter Assay, Immunohistochemistry, In situ hybridization, qRT-PCR, PMID 27789478 (1):
cxcl12a
